Decreased, LH Surge from anterior pituitary leads to prolonged, estrus cycle
Key event relationship 1110, AOP-Wiki
Upstream event: Decreased, LH Surge from anterior pituitary
Downstream event: prolonged, estrus cycle

Part of:
- GnRH pulse disruption leading to mammary adenomas and carcinomas in the SD rat. (AOP 168)
- GnRH pulse disruption leading to pituitary adenomas and carcinomas in the SD rat. (AOP 169)